Pathway figure: Homeostasis and epidermal growth factor receptor downstream signaling pathway in keratinocyte
Paper: Biomarkers of skin toxicity induced by anti-epidermal growth factor receptor antibody treatment in colorectal cancer. Akiko Kubo, et al. World J Gastroenterol. 2016 Jan 14;22(2):887-894. PMC4716086, F1
Automatic matches of the figure's words to Homo sapiens gene names (unchecked): TGFA, EREG, AREG, HBEGF, EGFR, GRB2

Caption: Homeostasis and epidermal growth factor receptor downstream signaling pathway in keratinocyte. EGFR: Epidermal growth factor receptor; TGF-α: Transforming growth factor-alpha; AREG: Amphiregulin; HB-EGF: Heparin-binding epithelial growth factor.
